A lipid-related gene of Arabidopsis thaliana (LIPID MAPS Proteome Database).

EC Number: 1.14.-.-
Summary: member of CYP97B
Cofactor: Name=heme; Xref=ChEBI:CHEBI:30413; Evidence={ECO:0000250};
Function: Heme-containing cytochrome P450 probably involved in the biosynthesis of xanthophylls. Hydroxylates beta-rings of alpha- carotene. May also have activity on beta-rings of beta-carotene. {ECO:0000269 PubMed:19939422}.
Similarity: Belongs to the cytochrome P450 family. {ECO:0000305}.
Subcellular Location: Plastid, chloroplast membrane {ECO:0000305}.
Reactome pathways: Biological oxidations; Cytochrome P450 - arranged by substrate type; Fatty acids; Phase 1 - Functionalization of compounds
GO function: heme binding (IEA); iron ion binding (IEA); monooxygenase activity (IEA); oxidoreductase activity, acting on paired donors, with incorporation or reduction of molecular oxygen (IEA)
GO process: carotenoid biosynthetic process (IEA)
GO component: chloroplast (IDA); chloroplast envelope (IDA); chloroplast stroma (IDA); membrane (IEA)
Domains: Cytochrome P450; Cytochrome P450, E-class, group I; Cytochrome P450, conserved site

Together, these records describe CYP97B3, cytochrome P450 97B3 (Arabidopsis thaliana).